slc4a3 (ZFIN:ZDB-GENE-141006-1)
GO-CAM causal activity model. Organism: Danio rerio.

Annotated activities:
- slc4a3 acts causally upstream of or within cardiac muscle cell action potential [PMID 29167417]